Organism: Homo sapiens
Source: CancerGeneCensus, tumour types somatic

Members (3):
1. GPC5, RAD51, RBM10

Category: lung adenocarcinoma